EC 2.7.1.225: L-serine kinase (ATP) (BRENDA)
BRENDA pathways: dapdiamides biosynthesis
MetaCyc pathways: dapdiamides biosynthesis; staphyloferrin B biosynthesis; sulfazecin biosynthesis; zwittermicin A biosynthesis

Verstraete, M.M.; Perez-Borrajero, C.; Brown, K.L.; Heinrichs, D.E.; Murphy, M.E.P. SbnI is a free serine kinase that generates O-phospho-L-serine for staphyloferrin B biosynthesis in Staphylococcus aureus (2018), J. Biol. Chem., 293, 6147-6160 .
Organisms: Staphylococcus aureus
Protein: sbnI (Q2G1M5)
Natural substrates and products: ATP + L-serine -> ADP + O-phospho-L-serine
Substrates and products: no phosphate acceptors: L-Threonine, x022-oxoglutarate, L-2,3-diaminopropionate, His-Ser dipeptide
Function: physiological function (enzyme is involved in synthesis of staphyloferrin B, an iron-chelating siderophore in Staphylococcus aureus)
Variants: D58A (active site variant, no catalytic activity); E20A (active site variant, no catalytic activity)
Subunits: dimer (2 * 30000, calculated from sequence)
Molecular weight: 61000 Da (dynamic light scattering)
Crystal structure: to 2.5 A resolution. SbnI consists of two domains, and elevated B-factors in domain II are consistent with an open-close reaction mechanism
Names used: SbnI